BioModels MODEL1403250002: Rao2014 - Yeast glycolysis (reduced model)

This is the reduced model corresponding to "glucose upshift" condition described in the paper "Testing Biochemistry Revisited: How In Vivo Metabolism Can Be Understood from In Vitro Enzyme Kinetics" by van Eunen et al published in Plos Comput Biol, 2012.

Compartments: C (size 1)

Species
- Glci: symbol species_1; initial 0.0576023
- F16P: symbol species_4; initial 0.0928847
- TRIO: symbol species_5; initial 0.336706
- BPG: symbol species_6; initial 0.000904902
- NAD: symbol species_7; initial 1.58969
- NADH: symbol species_8; initial 0.00030978
- PYR: symbol species_12; initial 0.502831
- AcAld: symbol species_13; initial 13

Reactions
1. Glt: (nothing) => Glci
   modifiers: Glci
   rate = compartment_1 * GLT(parameter_58, parameter_82, parameter_59, species_1, parameter_2, parameter_60, parameter_61)
2. Tre1: (nothing) => 2 Glci
   rate = compartment_1 * function_1(parameter_84)
3. Tre2: 2 F16P => (nothing)
   rate = compartment_1 * function_1(parameter_85)
4. Ald: F16P => 2 TRIO
   modifiers: F16P, TRIO
   rate = compartment_1 * ALD(parameter_65, species_4, parameter_25, parameter_29, species_5, parameter_28, parameter_27, parameter_26)
5. Gapdh: TRIO + NAD <=> BPG + NADH
   modifiers: TRIO, NAD, BPG, NADH
   rate = compartment_1 * GAPDH(parameter_66, parameter_29, species_5, species_7, parameter_68, parameter_69, parameter_67, species_6, species_8, parameter_71, parameter_70)
6. Gly: TRIO + NADH => NAD
   rate = compartment_1 * function_1(parameter_86)
7. Pdc: PYR => AcAld
   modifiers: PYR
   rate = compartment_1 * PDC(parameter_76, species_12, parameter_47, parameter_48)
8. Suc: 2 PYR + 3 NAD => 3 NADH
   rate = compartment_1 * function_1(parameter_87)
9. Ace: AcAld + NAD => NADH
   modifiers: AcAld
   rate = compartment_1 * ACE(parameter_88, species_13)
10. Adh: NADH + AcAld <=> NAD
   modifiers: NADH, AcAld, NAD
   rate = compartment_1 * ADH(parameter_77, species_8, species_13, parameter_56, parameter_50, parameter_57, species_7, parameter_1, parameter_52, parameter_51, parameter_49, parameter_55, parameter_53, parameter_54)
11. En2: Glci => F16P
   modifiers: Glci, F16P
   rate = compartment_1 * EN2(parameter_6, species_1, parameter_7, parameter_8, parameter_9, species_4, parameter_10, parameter_23)
12. En1: BPG => PYR
   modifiers: F16P (raises the rate), BPG
   rate = compartment_1 * EN1(parameter_3, species_6, parameter_4, parameter_5, species_4, parameter_46, parameter_44)

Functions
- function_1(v) = v
- GLT(Vmax_glt, Glco, Km_glt_glco, Glci, Keq_glt, Km_glt_glci, Ki) = Vmax_glt * (Glco / Km_glt_glco - Glci / (Km_glt_glco * Keq_glt)) / (1 + Glco / Km_glt_glco + Glci / Km_glt_glci + Ki * Glco * Glci / (Km_glt_glco * Km_glt_glci))
- ALD(Vmax_ald, F16P, Km_ald_f16p, Keq_tpi, TRIO, Keq_ald, Km_ald_gap, Km_ald_dhap) = Vmax_ald * (F16P / Km_ald_f16p - Keq_tpi * (TRIO / (1 + Keq_tpi))^2 / (Km_ald_f16p * Keq_ald)) / (1 + F16P / Km_ald_f16p + Keq_tpi * TRIO / (1 + Keq_tpi) / Km_ald_gap + TRIO / ((1 + Keq_tpi) * Km_ald_dhap) + Keq_tpi * (TRIO / (1 + Keq_tpi))^2 / (Km_ald_gap * Km_ald_dhap) + F16P * Keq_tpi * TRIO / (1 + Keq_tpi) / (Km_ald_gap * Km_ald_f16p))
- GAPDH(Vmax_gapdh_f, Keq_tpi, TRIO, NAD, Km_gapdh_gap, Km_gapdh_nad, Vmax_gapdh_r, BPG, NADH, Km_gapdh_bpg, Km_gapdh_nadh) = (Vmax_gapdh_f * Keq_tpi * TRIO * NAD / (1 + Keq_tpi) / (Km_gapdh_gap * Km_gapdh_nad) - Vmax_gapdh_r * BPG * NADH / (Km_gapdh_bpg * Km_gapdh_nadh)) / ((1 + Keq_tpi * TRIO / ((1 + Keq_tpi) * Km_gapdh_gap) + BPG / Km_gapdh_bpg) * (1 + NAD / Km_gapdh_nad + NADH / Km_gapdh_nadh))
- PDC(Vmax_pdc, PYR, NH_pdc, Km_pdc_pyr) = Vmax_pdc * PYR^NH_pdc / (Km_pdc_pyr * (1 + PYR^NH_pdc / Km_pdc_pyr^NH_pdc))
- ADH(Vmax_adh_r, NADH, ACALD, Ki_adh_nad, Km_adh_etoh, Keq_adh, NAD, ETOH, Km_adh_nad, Km_adh_nadh, Km_adh_acald, Ki_adh_nadh, Ki_adh_acald, Ki_adh_etoh) = Vmax_adh_r * (NADH * ACALD / (Ki_adh_nad * Km_adh_etoh * Keq_adh) - NAD * ETOH / (Ki_adh_nad * Km_adh_etoh)) / (1 + NAD / Ki_adh_nad + Km_adh_nad * ETOH / (Ki_adh_nad * Km_adh_etoh) + Km_adh_nadh * ACALD / (Ki_adh_nad * Km_adh_acald) + NADH / Ki_adh_nadh + NAD * ETOH / (Ki_adh_nad * Km_adh_etoh) + Km_adh_nadh * NAD * ACALD / (Ki_adh_nad * Ki_adh_nadh * Km_adh_acald) + Km_adh_nad * NADH * ETOH / (Ki_adh_nad * Ki_adh_nadh * Km_adh_etoh) + NADH * ACALD / (Ki_adh_nadh * Km_adh_acald) + NAD * ETOH * ACALD / (Ki_adh_nad * Km_adh_etoh * Ki_adh_acald) + NADH * ETOH * ACALD / (Ki_adh_etoh * Ki_adh_nadh * Km_adh_acald))
- ACE(K_ace, AcAlad) = K_ace * AcAlad
- EN1(Vmax_en1, BPG, Km_en1_bpg, p_pyk, F16P, Km_pyk_f16p, n_pyk) = Vmax_en1 * BPG / Km_en1_bpg / (1 + BPG / Km_en1_bpg + p_pyk / (F16P / Km_pyk_f16p + 1)^n_pyk)
- EN2(Vmax_en2, Glci, Km_en2_glci, k1_en2, k2_en2, F16P, k3_en2, Kpfk_f16p) = Vmax_en2 * Glci / Km_en2_glci / (1 + Glci / Km_en2_glci + k1_en2 * ((1 + k2_en2 * F16P) / (k3_en2 + F16P / Kpfk_f16p))^2)

Parameters
parameter_1 (ETOH) = 25; parameter_2 (Keq_glt) = 1; parameter_23 (Kpfk_f16p) = 0.111; parameter_25 (Km_ald_f16p) = 0.3; parameter_26 (Km_ald_dhap) = 2.4; parameter_27 (Km_ald_gap) = 10; parameter_28 (Keq_ald) = 0.069; parameter_29 (Keq_tpi) = 0.045; parameter_44 (n_pyk) = 4; parameter_46 (Km_pyk_f16p) = 0.2; parameter_47 (NH_pdc) = 1.9; parameter_48 (Km_pdc_pyr) = 6.36
parameter_49 (Km_adh_acald) = 1.11; parameter_50 (Km_adh_etoh) = 17; parameter_51 (Km_adh_nadh) = 0.11; parameter_52 (Km_adh_nad) = 0.17; parameter_53 (Ki_adh_acald) = 1.1; parameter_54 (Ki_adh_etoh) = 90; parameter_55 (Ki_adh_nadh) = 0.031; parameter_56 (Ki_adh_nad) = 0.92; parameter_57 (Keq_adh) = 6.9e-05; parameter_58 (Vmax_glt) = 160; parameter_59 (Km_glt_glco) = 1; parameter_60 (Km_glt_glci) = 1
parameter_61 (Ki) = 0.75; parameter_62 (Vmax_hk) = 213; parameter_63 (Vmax_pgi) = 787; parameter_65 (Vmax_ald) = 310; parameter_66 (Vmax_gapdh_f) = 1487; parameter_67 (Vmax_gapdh_r) = 853; parameter_68 (Km_gapdh_gap) = 0.39; parameter_69 (Km_gapdh_nad) = 2.85; parameter_70 (Km_gapdh_nadh) = 0.007; parameter_71 (Km_gapdh_bpg) = 0.51; parameter_76 (Vmax_pdc) = 395; parameter_77 (Vmax_adh_r) = 932
parameter_82 (Glco) = 5; parameter_84 (K_tre1) = 0; parameter_85 (K_tre2) = 0; parameter_86 (K_gly) = 17.5; parameter_87 (K_suc) = 0.9; parameter_88 (K_ace) = 0.5; parameter_3 (Vmax_en1) = 13786.2; parameter_4 (Km_en1_bpg) = 0.03493; parameter_5 (p_pyk) = 2261.42; parameter_6 (Vmax_en2) = 138.788; parameter_7 (Km_en2_glci) = 0.48398; parameter_8 (k1_en2) = 0.0054196
parameter_9 (k2_en2) = 2.63529; parameter_10 (k3_en2) = 21.528